iYL1228: Tryptophan metabolism
Organism: Klebsiella pneumoniae subsp. pneumoniae MGH 78578
1 reaction and 2 genes.

reaction | equation | compartment | EC | gene rule | PMID
Tryptophan transaminase | 2-Oxoglutarate + L-Tryptophan ⇌ L-Glutamate + Indolepyruvate C11H8NO3 | cytosol | 2.6.1.27 | KPN_01365 or tyrB | -

Genes: KPN_01365, tyrB